Organism: Macrococcoides caseolyticum (strain JCSC5402) (Macrococcus caseolyticus)

Member: D-alanine--D-alanine ligase, gene ddl (MCCL_1741), UniProt B9E8D0, EC 6.3.2.4
  2 D-alanine + ATP = D-alanyl-D-alanine + ADP + phosphate + H(+) [RHEA:11224]
  Cofactors: Mg(2+), Mn(2+)
  Location: Cytoplasm
  Evidence for the pathway: by sequence model
Member: UDP-N-acetylenolpyruvoylglucosamine reductase, gene murB (MCCL_0486), UniProt B9EAD2, EC 1.3.1.98
  UDP-N-acetyl-alpha-D-muramate + NADP(+) = UDP-N-acetyl-3-O-(1-carboxyvinyl)-alpha-D-glucosamine + NADPH + H(+) [RHEA:12248]
  Cofactors: FAD
  Location: Cytoplasm
  Function: Cell wall formation.
  Evidence for the pathway: by sequence model
Member: UDP-N-acetylmuramate--L-alanine ligase, gene murC (MCCL_1417), UniProt B9E7F6, EC 6.3.2.8
  UDP-N-acetyl-alpha-D-muramate + L-alanine + ATP = UDP-N-acetyl-alpha-D-muramoyl-L-alanine + ADP + phosphate + H(+) [RHEA:23372]
  Location: Cytoplasm
  Evidence for the pathway: by sequence model
Member: UDP-N-acetylmuramoylalanine--D-glutamate ligase, gene murD (MCCL_0755), UniProt B9EB51, EC 6.3.2.9
  UDP-N-acetyl-alpha-D-muramoyl-L-alanine + D-glutamate + ATP = UDP-N-acetyl-alpha-D-muramoyl-L-alanyl-D-glutamate + ADP + phosphate + H(+) [RHEA:16429]
  Location: Cytoplasm
  Evidence for the pathway: by sequence model

Pathway: peptidoglycan biosynthesis (cell wall biogenesis) in Macrococcoides caseolyticum (strain JCSC5402) (Macrococcus caseolyticus).
